Increase,  pigmentation
Key event 2055, AOP-Wiki

Level of organisation: Individual
Upstream events: Increase, Defects in tanning of new cuticle
Downstream events: Increase, Incomplete ecdysis

Part of:
- Doda decarboxylase leading to mortality (AOP 466, as key event)